Drug: Opnurasib (USAN/INN)
KEGG drug D13038

Properties
  Formula: C29H28ClN7O
  Exact mass: 525.2044
  Mol weight: 526.03

Efficacy
  Antineoplastic

Targets
  KRAS* [HSA_VAR:3845v1]

Pathways of the targets
  Ras signaling pathway (hsa04014)
  PI3K-Akt signaling pathway (hsa04151)
  Pathways in cancer (hsa05200)

Classification
  Target-based classification of drugs > Not elsewhere classified > Environmental information processing > G protein > KRAS* [HSA_VAR:3845v1]

Cross-references
  CAS: 2653994-08-0
  PubChem: 505917311
